MNXR164986: [histone H3]-trimethyl-L-lysine(9) demethylase

Reaction: a [histone H3] N6-methyl-L-lysine-9 (MNXM1089755) + 2 formaldehyde (MNXM1364673) + 2 CO2 (MNXM13) + 2 succinate (MNXM25) = a [histone H3] N6,N6,N6-trimethyl-L-lysine-9 (MNXM1089757) + 2 2-oxoglutarate (MNXM1368744) + 2 O2 (MNXM735438)
Mass and charge balanced.
Compounds:
- a [histone H3] N6-methyl-L-lysine-9 (MNXM1089755; metacycM:Histone-H3-K9m1), C7H15N2O*2, charge 1, SMILES [*]N[C@@H](CCCC[NH2+]C)C([*])=O
- formaldehyde (MNXM1364673; chebi:16842), CH2O, charge 0, SMILES [H]C([H])=O
- CO2 (MNXM13; chebi:16526), CO2, charge 0, SMILES O=C=O
- succinate (MNXM25; chebi:30031), C4H4O4, charge -2, SMILES O=C([O-])CCC(=O)[O-]
- a [histone H3] N6,N6,N6-trimethyl-L-lysine-9 (MNXM1089757; metacycM:Histone-H3-K9m3), C9H19N2O*2, charge 1, SMILES [*]N[C@@H](CCCC[N+](C)(C)C)C([*])=O
- 2-oxoglutarate (MNXM1368744; chebi:16810), C5H4O5, charge -2, SMILES O=C([O-])CCC(=O)C(=O)[O-]
- O2 (MNXM735438; chebi:15379), O2, charge 0, SMILES O=O
EC numbers: 1.14.11.66 ([histone H3]-trimethyl-L-lysine(9) demethylase)

The same reaction in each source database:
- MetaCyc RXN-20642: a [histone H3] N6,N6,N6-trimethyl-L-lysine-9 + 2 2-oxoglutarate + 2 dioxygen => a [histone H3] N6-methyl-L-lysine-9 + 2 formaldehyde + 2 succinate + 2 CO2
